Inaxaplin (USAN/INN)
KEGG drug D12964

Properties:
Formula: C21H18F3N3O3
Exact mass: 417.1300
Mol weight: 417.38

Efficacy:
Apolipoprotein L1 inhibitor

Targets:
APOL1

Classification:
Target-based classification of drugs > Not elsewhere classified > Organismal systems > Digestive system > APOL1

Comment:
Treatment of APOL1-mediated kidney disease in individuals with 2 apolipoprotein L1 mutations

Cross-references:
CAS: 2446816-88-0
PubChem: 503268984
